A KEGG ortholog group

Functional classification:
* KEGG Orthology (KO) > Brite Hierarchies > Protein families: genetic information processing > Ubiquitin system
* Ubiquitin system > Ubiquitin ligases (E3) > Single Ring-finger type E3 > TRIM/RBCC proteins

Name of this ortholog: tripartite motif-containing protein 52
KEGG ortholog K12025
Symbol: TRIM52

Genes in model organisms:
* Homo sapiens (human): TRIM52
* Mus musculus (house mouse): Trim52
* Rattus norvegicus (rat): Trim52

References:
* Malfavon-Borja R et al. An evolutionary screen highlights canonical and noncanonical candidate antiviral genes within the primate TRIM gene family. Genome Biol Evol 5:2141-54 (2013) doi:10.1093/gbe/evt163
